# Ornithine carbamoyltransferase (gene ARGF, UniProt O86415, HMDBP12472); also called OTCase

Organism: Neisseria subflava
EC: 2.1.3.3
Specific function: Reversibly catalyzes the transfer of the carbamoyl group from carbamoyl phosphate (CP) to the N(epsilon) atom of ornithine (ORN) to produce L-citrulline.
Domains: OTCace (PF00185), OTCace_N (PF02729)

## Pathways
L-arginine biosynthesis

## Associated metabolites
Carbamoyl

## Gene Ontology
Biological process: arginine biosynthetic process
Cellular component: cytoplasm
Molecular function: amino acid binding; ornithine carbamoyltransferase activity

## References
PMID 10368955